Organism: Homo sapiens
Source: PhosphoSitePlus regulatory sites

Modified sites with a known effect (1):
- K182 ubiquitylation: AGIANESkKLYGAQF | domain GATase | function: intracellular localization | process: apoptosis, inhibited | PMID 24462112

Protein: GMPS (guanosine monophosphate synthase)
Protein type: EC 6.3.5.2; Ligase; Nucleotide Metabolism - purine; Oncoprotein; Xenobiotic Metabolism - drug metabolism - other enzymes
UniProt: P49915
